5,6-Dihydro-5-fluorouracil
KEGG compound C16630
Also called: 5-Fluorodihydrouracil

Properties:
Formula: C4H5FN2O2
Exact mass: 132.0335
Mol weight: 132.09

Reactions:
5-FU + NADPH + H+ <=> 5,6-Dihydro-5-fluorouracil + NADP+ (R08226, EC 1.3.1.2)
5,6-Dihydro-5-fluorouracil + H2O <=> alpha-Fluoro-beta-ureidopropionic acid (R08227, EC 3.5.2.2)

Pathways:
Drug metabolism - other enzymes (map00983)

Cross-references:
CAS: 696-06-0
PubChem: 51090956
ChEBI: 80624
J-GLOBAL: J153.932I
